CD45 signalling
Organism: Homo sapiens
Source: CellChatDB v2

Ligand -> receptor pairs (+ joins subunits):
1. PTPRC -> CD22 (cell-cell contact; PMID 12115612)
2. PTPRC -> MRC1 (cell-cell contact; PMID 27601670, 10575006)

Ligand-side genes: PTPRC (Receptor-type tyrosine-protein phosphatase C)
Receptor genes: CD22 (B-cell receptor CD22); MRC1 (Macrophage mannose receptor 1)